CRISPR-associated endoribonuclease Cas6
KEGG ortholog K19091
Symbol: cas6
EC: 3.1.-.-

[Functional classification]
  KEGG Orthology (KO) > Brite Hierarchies > Protein families: signaling and cellular processes > Prokaryotic defense system
  Prokaryotic defense system > CRISPR-Cas system > Type I CRISPR-Cas system > Subtype I-A factors
  Prokaryotic defense system > CRISPR-Cas system > Type I CRISPR-Cas system > Subtype I-D factors

[Genes in model organisms]
  Synechocystis sp. PCC 6803: slr7014, slr7068

[Cross-references]
  COG: COG1583

[References]
  Carte J et al. Cas6 is an endoribonuclease that generates guide RNAs for invader defense in prokaryotes. Genes Dev 22:3489-96 (2008) doi:10.1101/gad.1742908
